Possible Homo sapiens genes, matched automatically to the figure's text: NPR1

Caption: Summary of the current knowledge on egg perception, signaling and defense gene expression. Typical responses of plants to oviposition are shown. a In plants from the Brassicaceae family, eggs deposited on the leaf surface release elicitors that are either contained in the egg (lipid elicitor) or found in secretions coating the eggs (benzyl cyanide, BC). In Arabidopsis, after binding to the putative LecRK-I.8 receptor, a lipid elicitor triggers the SA pathway that in combination with ROS activates the expression of defense genes, including PR1, and an HR-like necrosis. Egg-induced SA accumulation suppresses JA-dependent defenses against larvae from a generalist herbivore. In addition, BC triggers the expression of cell wall metabolism and transport genes that results in leaf surface chemical changes (gray) arresting egg parasitoids. In Brassica nigra and Arabidopsis, oviposition leads to induced resistance against larvae from a specialist herbivore. b In tomato, oviposition triggers H2O2 accumulation and expression of the JA-dependent PIN2. Eggs prime plants for enhanced JA accumulation and defense gene expression in response to further herbivory. c In pine and elm trees, a combination of wounding and proteinaceous elicitors present in secretions coating the eggs induce the emission of plant volatiles and the activation of stress and defense genes through the JA pathway. These terpenoids are synthesized by terpene synthase genes (TPS) and attract egg parasitoids. In addition, oviposition by pine sawfly Diprion pini decreases further larval performance and adult fecundity. d In pea, bruchins found in oviposition fluids of the bruchid weevil induce neoplasm formation (gray), activate gene expression and stimulate the accumulation of the defense compound pisatin. The induction of an OPDA-reductase gene (OPR) suggests that the JA pathway is involved in these responses
Paper: Perception, signaling and molecular basis of oviposition-mediated plant responses. Philippe Reymond. Planta. 2013 Aug;238(2):247-258. PMC3722449, F3
Pathway figure: Summary of the current knowledge on egg perception, signaling and defense gene expression
